Reaction: acetyl-CoA:hydrogen-sulfide S-acetyltransferase
KEGG reaction R01850

Equation
Acetyl-CoA + Hydrogen sulfide <=> CoA + Thioacetate

Compounds
CoA (C00010, C21H36N7O16P3S)
Acetyl-CoA (C00024, C23H38N7O17P3S)
Hydrogen sulfide (C00283, H2S)
Thioacetate (C01857, C2H4OS)

Substrate-product pairs
CoA / Acetyl-CoA (RC00004)

Enzymes
hydrogen-sulfide S-acetyltransferase (EC 2.3.1.10)

Cross-references
RHEA: 16628
